Equation: gibberellin A3 + UDP-alpha-D-glucose = gibberellin A3 O-beta-D-glucoside + UDP + H(+)
Left side:
- gibberellin A3 [gibberellin A3(1−)]: CHEBI:58590; formula C19H21O6, charge -1; SMILES C=C1C[C@]23C[C@@]1(O)CC[C@H]2[C@@]12C=C[C@H](O)[C@@](C)(C(=O)O1)[C@H]2[C@@H]3C(=O)[O-]
- UDP-alpha-D-glucose [UDP-α-D-glucose(2−)]: CHEBI:58885; formula C15H22N2O17P2, charge -2; SMILES O=c1ccn([C@@H]2O[C@H](COP(=O)([O-])OP(=O)([O-])O[C@H]3O[C@H](CO)[C@@H](O)[C@H](O)[C@H]3O)[C@@H](O)[C@H]2O)c(=O)[nH]1
Right side:
- gibberellin A3 O-beta-D-glucoside [gibberellin A3 O-β-D-glucoside(1−)]: CHEBI:59791; formula C25H31O11, charge -1; SMILES C=C1C[C@]23C[C@@]1(O)CC[C@H]2[C@@]12C=C[C@H](O[C@@H]4O[C@H](CO)[C@@H](O)[C@H](O)[C@H]4O)[C@@](C)(C(=O)O1)[C@H]2[C@@H]3C(=O)[O-]
- UDP [UDP(3−)]: CHEBI:58223; formula C9H11N2O12P2, charge -3; SMILES O=c1ccn([C@@H]2O[C@H](COP(=O)([O-])OP(=O)([O-])[O-])[C@@H](O)[C@H]2O)c(=O)[nH]1
- H(+) [hydron]: CHEBI:15378; formula H, charge 1; SMILES [H+]
Reaction SMILES (left to right): [H][C@@]12CC[C@]3(O)C[C@]1(CC3=C)[C@@H](C(=O)[O-])[C@@]1([H])[C@@]23C=C[C@H](O)[C@@]1(C)C(=O)O3.O=C1C=CN([C@@H]2O[C@H](COP(=O)([O-])OP(=O)([O-])O[C@H]3O[C@H](CO)[C@@H](O)[C@H](O)[C@H]3O)[C@@H](O)[C@H]2O)C(=O)N1>>[H][C@@]12CC[C@]3(O)C[C@]1(CC3=C)[C@@H](C(=O)[O-])[C@@]1([H])[C@@]23C=C[C@H](O[C@@H]2O[C@H](CO)[C@@H](O)[C@H](O)[C@H]2O)[C@@]1(C)C(=O)O3.O=C1C=CN([C@@H]2O[C@H](COP(=O)([O-])OP(=O)([O-])[O-])[C@@H](O)[C@H]2O)C(=O)N1.[H+]
Status: approved, chemically balanced.

Enzyme classification: EC 2.4.1.176, gibberellin beta-D-glucosyltransferase
Gene Ontology function: GO:0047928 gibberellin beta-D-glucosyltransferase activity
Cross-references: MetaCyc GIBBERELLIN-BETA-GLUCOSYLTRANSFERASE-RXN; KEGG R03680
Comment: Published in: Sembdner, G., Knoefel, H.D., Schwarzkopf, E. and Liebisch, H.W. In vitro glucosylation of gibberellins. Biol. Plant. 27 (1985) 231–236.
Rhea entry RHEA:20025.
